EZR: innate immunity interactions
Curated in InnateDB. Organism: Homo sapiens.

CLIC4 interacts with EZR (physical association). pull down, placenta, PMID 10793131
CLIC5 interacts with EZR (physical association). pull down, placenta, PMID 10793131
Cleavage reaction involving GZMM and EZR (protein cleavage; GZMM as enzyme, EZR as enzyme target). protease assay, epithelial cell, cervical cancer cell line, PMID 18523284
Complex of 3 interactors (physical association). coimmunoprecipitation, endothelial cell, umbilical vein endothelial cell line, PMID 12082081
Complex of 3 interactors (physical association). coimmunoprecipitation, lymphocyte, chronic myeloid leukemia cell line, PMID 11784723
EZR interacts with FADD (physical association). anti tag coimmunoprecipitation, epithelial cell, embryonic kidney cell line, PMID 21183682; affinity chromatography technology, PMID 21183682; proximity ligation assay, PMID 25241761
EZR interacts with Tsc1 (physical association). two hybrid, PMID 10806479
ICAM1 interacts with EZR (physical association). affinity chromatography technology, PMID 9705328; anti bait coimmunoprecipitation, lymphocyte, bone marrow, PMID 16546130
IL7R interacts with EZR (physical association). anti bait coimmunoprecipitation, CD4-positive helper T cell, PMID 20167604
ISG15 interacts with EZR (physical association). affinity chromatography technology, PMID 16009940; unspecified method, epithelial cell, cervical cancer cell line, PMID 16009940
RECQL interacts with EZR (physical association; EZR dna). chromatin immunoprecipitation assay, epithelial cell, breast adenocarcinoma cell line, PMID 24932474
SELPLG interacts with EZR (physical association). pull down, myeloblast, promyelocytic leukemia cell line, PMID 10733515
TSC1 interacts with EZR (physical association). coimmunoprecipitation, endothelial cell, umbilical vein endothelial cell line, PMID 10806479; affinity chromatography technology, PMID 10806479